Organism: Homo sapiens
Source: miRTarBase
Content: experimentally tested microRNA to target interactions; genes are those of the organism named

Weak evidence from HITS-CLIP, PMID 19536157 (1):
- TGFBI (transforming growth factor beta induced)

Weak evidence from HITS-CLIP, PMID 23313552 (7):
ATP1B3, MMADHC, SLC6A5, CAPZB, CTPS1, CPT1A, STK38

Weak evidence from HITS-CLIP, PMID 23824327 (3):
- MLXIPL (MLX interacting protein like)
- MYH11 (myosin heavy chain 11)
- SLC22A3 (solute carrier family 22 member 3)

Weak evidence from PAR-CLIP, PMID 20371350 (7):
PPP1R16B ZNF662 GATAD2A XIAP AASDHPPT CTCF ZNF772

Weak evidence from PAR-CLIP, PMID 21572407 (1):
ALG1

Weak evidence from PAR-CLIP, PMID 22012620 (4):
- HIF1A (hypoxia inducible factor 1 subunit alpha)
- IRF2BPL (interferon regulatory factor 2 binding protein like)
- MCUR1 (mitochondrial calcium uniporter regulator 1)
- PARVA (parvin alpha)

Weak evidence from PAR-CLIP, PMID 22100165 (6):
- PCNP (PEST proteolytic signal containing nuclear protein)
- ZNF485 (zinc finger protein 485)
- CHD7 (chromodomain helicase DNA binding protein 7)
- NUDT21 (nudix hydrolase 21)
- AGPAT5 (1-acylglycerol-3-phosphate O-acyltransferase 5)
- AIRIM (AFG2 interacting ribosome maturation factor)

Weak evidence from PAR-CLIP, PMID 23446348 (9):
- BCAS2 (BCAS2 pre-mRNA processing factor)
- C11orf58 (chromosome 11 open reading frame 58)
- GOLGA7 (golgin A7)
- KCNK12 (potassium two pore domain channel subfamily K member 12)
- MBNL3 (muscleblind like splicing regulator 3)
- PLK1 (polo like kinase 1)
- SLC37A4 (solute carrier family 37 member 4)
- SMC1A (structural maintenance of chromosomes 1A)
- TUBA1B (tubulin alpha 1b)

Weak evidence from PAR-CLIP, PMID 23592263 (10):
UBE2V1, MAPKAPK5, PEDS1-UBE2V1, KANSL1, UCHL5, PEDS1, NRBP1, PRELP, H6PD, SPAM1

Weak evidence from PAR-CLIP, PMID 24398324 (3):
- GARIN1A (golgi associated RAB2 interactor 1A)
- MDM2 (MDM2 proto-oncogene)
- ZNF442 (zinc finger protein 442)

Weak evidence from PAR-CLIP, PMID 26701625 (1):
PSME3

Weak evidence from PAR-CLIP, PMID 27292025 (1):
- MDH2 (malate dehydrogenase 2)

microRNA: hsa-miR-1322
